Source: MetaCyc pathway diagram

Processes:
1. GSSH + O2 => H+ + S-sulfinatoglutathione
   catalysed by: AFE_0269 (Sdo, sulfur dioxygenase β subunit); persulfide dioxygenase
2. H2O + S-sulfinatoglutathione => glutathione + H+ + sulfite
3. S0 + glutathione => GSSH

Pathway name: sulfur oxidation I (aerobic)

Identifier: SULFUROX-PWY
